MNXR145357: L amino acid ligase Ser Ile

Reaction: ATP (MNXM3) + L-isoleucine (MNXM728337) + L-serine (MNXM737787) = ADP (MNXM40333) + Ser Ile (MNXM732569) + phosphate (MNXM9)
Not balanced or not checked.
Compounds:
- ATP (MNXM3; chebi:30616), C10H12N5O13P3, charge -4, SMILES NC1=NC=NC2=C1N=CN2[C@@H]1O[C@H](COP(=O)([O-])OP(=O)([O-])OP(=O)([O-])[O-])[C@@H](O)[C@H]1O
- L-isoleucine (MNXM728337; chebi:58045), C6H13NO2, charge 0, SMILES CC[C@H](C)[C@H]([NH3+])C(=O)[O-]
- L-serine (MNXM737787; chebi:33384), C3H7NO3, charge 0, SMILES [NH3+][C@@H](CO)C(=O)[O-]
- ADP (MNXM40333; chebi:456216), C10H12N5O10P2, charge -3, SMILES NC1=NC=NC2=C1N=CN2[C@@H]1O[C@H](COP(=O)([O-])OP(=O)([O-])[O-])[C@@H](O)[C@H]1O
- Ser Ile (MNXM732569; biggM:ser_L_ile__L)
- phosphate (MNXM9; chebi:43474), HO4P, charge -2, SMILES [H]OP(=O)([O-])[O-]

The same reaction in each source database:
- BiGG LAAL18 (L amino acid ligase Ser Ile): ADP C10H12N5O10P2 + H+ + Phosphate + Ser Ile C9H18N2O4 = ATP C10H12N5O13P3 + L-Isoleucine + L-Serine
